Type: protein
Organism: Homo sapiens

Curated causal relations that act on it:
1. CIITA (MHC class II transactivator) increases the expression of [this protein] by transcriptional regulation (indirect).
  Evidence (PMID 11332992; Homo sapiens, B-lymphocyte): The class II transactivator (CIITA) regulates expression of the classical and non-classical MHC class II genes, HLA-DR, -DP, -DQ and -DM,
2. RFX complex (complex: RFXAP, RFXANK, RFX5) increases the expression of [this protein] by transcriptional regulation (indirect).
  Evidence (PMID 11258423; in vitro): The RFX complex is comprised of three proteins – RFX5, RFXB, and RFXAP – all of which are required for expression of MHCII genes In our current studies, we have utilized electrophoretic mobility shift assays to characterize the DNA binding of the RFX5(1–330)2•RFXAP•RFXB complex to the proximal regulatory region from the HLA-DRα gene to gain insight into the DNA binding properties of the RFX complex
3. MARCHF9 (E3 ubiquitin-protein ligase MARCHF9) destabilizes [this protein] by ubiquitination.
  Evidence (PMID 19457934; Homo sapiens, B-lymphocyte cell line): MARCH9, a member of the RING-CH family of transmembrane E3 ubiquitin ligases, down-regulates CD4, major histocompatibility complex-I (MHC), and ICAM-1 in lymphoid cells. To identify novel MARCH9 substrates, we used high throughput flow cytometry and quantitative mass spectrometry by stable isotope labeling by amino acids in cell culture (SILAC) to determine the differential expression of plasma membrane proteins in a MARCH9-expressing B cell line. This combined approach identified 13 potential new MARCH9 targets.

Regulated entity: HLA-DQB1
Identifier: P01920
Protein name: HLA class II histocompatibility antigen, DQ beta 1 chain